A compound

## Properties
  Formula: C2H7O3P
  Exact mass: 110.0133
  Mol weight: 110.05

The compound described above: Dimethyl hydrogen phosphite
KEGG compound C19406

## Cross-references
  CAS: 868-85-9
  PubChem: 124490078
